MNXR198571: adenylyl-molybdopterin:molybdate molybdate transferase (AMP-forming)

Reaction: Mo-molybdopterin (MNXM1104368) + AMP (MNXM728294) + H2O (WATER) = Adenylated molybdopterin (MNXM1369017) + molybdate (MNXM726092)
Not balanced or not checked.
Compounds:
- Mo-molybdopterin (MNXM1104368; chebi:71302), C10H10MoN5O9PS2, charge -4, SMILES NC1=NC2=C(N[C@H]3C4=C(S[Mo-](=O)(=O)([O-])S4)[C@@H](COP(=O)([O-])[O-])O[C@H]3N2)C(=O)N1
- AMP (MNXM728294; chebi:456215), C10H12N5O7P, charge -2, SMILES NC1=NC=NC2=C1N=CN2[C@@H]1O[C@H](COP(=O)([O-])[O-])[C@@H](O)[C@H]1O
- H2O (WATER; mnx:WATER), H2O, charge 0, SMILES [H]O[H]
- Adenylated molybdopterin (MNXM1369017; seedM:cpd21090), C20H23N10O12P2S2, charge -3, SMILES NC1=NC(=O)C2=C(N1)N[C@@H]1O[C@H](COP(=O)([O-])OP(=O)([O-])OC[C@H]3O[C@@H](N4C=NC5=C(N)N=CN=C54)[C@H](O)[C@@H]3O)C(=S)C([S-])[C@@H]1N2
- molybdate (MNXM726092; chebi:36264), MoO4, charge -2, SMILES O=[Mo](=O)([O-])[O-]
EC numbers: 2.10.1.1 (molybdopterin molybdotransferase)

The same reaction in each source database:
- ModelSEED rxn16583 (adenylyl-molybdopterin:molybdate molybdate transferase (AMP-forming); Cnx1 (ambiguous); MoeA; R09735; molybdopterin molybdotransferase): H+ + Molybdate + Adenylated molybdopterin = H2O + AMP + Molybdoenzyme molybdenum cofactor
